The BMP/SMAD signaling pathway
Effects and mechanisms of a microcurrent dressing on skin wound healing: a review. Chao Yu, et al. Mil Med Res. 2014;1:24. PMC4440595, Figure 2

The BMP/SMAD signaling pathway. In the pathway, the interaction of BMP6 dimers with their receptors leads to the activation of the receptor kinase, followed by the phosphorylation of SMAD1/5/8 and the formation of the SMAD1/5/8-SMAD4 complex, which, when translocated to the nucleus, activates the promoters of the target genes and then regulates SMAD7 and ID1.

Candidate Homo sapiens genes, from OCR of the figure and alias matching: BMP6, SMAD5, SMAD1, SMAD4, SMAD7, ID1
